Canalicular multispecific organic anion transporter 2 (gene ABCC3, UniProt O15438, HMDBP02040, locus 17q22); also called ATP-binding cassette sub-family C member 3, MOAT-D, Multi-specific organic anion transporter D, Multidrug resistance-associated protein 3

Organism: Homo sapiens
Type: transporter
EC: 7.6.2.-, 7.6.2.2, 7.6.2.3
Location: Membrane; Multi-pass membrane protein
General function: Involved in ATP binding
Specific function: May act as an inducible transporter in the biliary and intestinal excretion of organic anions. Acts as an alternative route for the export of bile acids and glucuronides from cholestatic hepatocytes
Domains: ABC_tran (PF00005), ABC_membrane (PF00664)

Associated metabolites:
Taurocholic acid (PMID 11585759, 12220224, 12924948, 10644759, 12909565, 11837698); 1beta-Hydroxycholic acid; 3b-Hydroxy-5-cholenoic acid; 3b,4b,7a,12a-Tetrahydroxy-5b-cholanoic acid; 3alpha,7alpha,12beta-Trihydroxy-5beta-cholanoic acid; 2b,3a,7a,12a-Tetrahydroxy-5b-cholanoic acid; 3a,4b,7a-Trihydroxy-5b-cholanoic acid; 1b,3a,12a-Trihydroxy-5b-cholanoic acid; 12-Ketodeoxycholic acid; 3a,4b,12a-Trihydroxy-5b-cholanoic acid; 3a,7a,12a,19-Tetrahydroxy-5b-cholanoic acid; 3b,12a-Dihydroxy-5a-cholanoic acid; 3alpha,7alpha-Dihydroxycoprostanic acid; 3b,7a-Dihydroxy-5b-cholanoic acid; 3a,6a,7b-Trihydroxy-5b-cholanoic acid; 3a,6b,7b,12a-Tetrahydroxy-5b-cholanoic acid; 1,3,12-Trihydroxycholan-24-oic acid; 3b,7a,12a-Trihydroxy-5a-Cholanoic acid; 3a,6b,7b,12b-Tetrahydroxy-5b-cholanoic acid; Allolithocholic acid; 3a,7a-Dihydroxycholanoic acid; 12a-Hydroxy-3-oxocholadienic acid; 3a,7b,12b-Trihydroxy-5b-cholanoic acid; 7-Ketodeoxycholic acid; 3b,7b,12a-Trihydroxy-5b-cholanoic acid; 3a,6b,7a,12a-Tetrahydroxy-5b-cholanoic acid; 3,7-Dihydroxy-12-oxocholanoic acid; 2b,3a,7a-Trihydroxy-5b-cholanoic acid; 3a,12b-Dihydroxy-5b-cholanoic acid; 1b,3a,7a-Trihydroxy-5b-cholanoic acid; 3a,6b,7b-Trihydroxy-5b-cholanoic acid; 3b,7a,12a-Trihydroxy-5b-cholanoic acid; 3b,7b,12a-Trihydroxy-5a-Cholanoic acid; 3a,7b,12a-Trihydroxy-5a-Cholanoic acid; 1,3,7,12-Tetrahydroxycholan-24-oic acid; 3a,4b,7a,12a-Tetrahydroxy-5b-cholanoic acid; 3b,12a-Dihydroxy-5b-cholanoic acid; 7a,12a-Dihydroxy-3-oxo-4-cholenoic acid; 7-Hydroxy-3-oxocholanoic acid; Nutriacholic acid; 3-Oxo-4,6-choladienoic acid; Allodeoxycholic acid; 3-Oxocholic acid; 7alpha-Hydroxy-3-oxo-5beta-cholan-24-oic acid; Allocholic acid; alpha-Muricholic acid; Allochenodeoxycholic acid; Chenodeoxycholic acid; 6a,12a-Dihydroxylithocholic acid; Chenodeoxycholic acid disulfate; Coprocholic acid; Cholic acid (PMID 10644759); Deoxycholic acid; Deoxycholic acid disulfate; Isohyodeoxycholic acid; Isoursodeoxycholic acid; Isoallolithocholic acid; Isolithocholic acid; Hyodeoxycholic acid; Hyocholic acid; Lithocholic acid; Murocholic acid; Muricholic acid; Sulfolithocholic acid; Ursocholic acid; Ursodeoxycholic acid; 4a-Carboxy-4b-methyl-5a-cholesta-8,24-dien-3b-ol; Bisnorcholic acid; Trihydroxycoprostanoic acid; Varanic acid; 7-Sulfocholic acid; (3a,5b,7a)-23-Carboxy-7-hydroxy-24-norcholan-3-yl-b-D-Glucopyranosiduronic acid; 12b-Hydroxy-5b-cholanoic acid; 7b,12a-Dihydroxycholanoic acid; 7a,12b-dihydroxy-5b-Cholan-24-oic acid; 7a-Hydroxy-5b-cholanic acid; Glycochenodeoxycholate-3-sulfate; 3-Sulfodeoxycholic acid; Chenodeoxycholic acid sulfate; Isodeoxycholic acid; 3beta,12beta-Dihydroxy-5beta-cholanoic acid; Chenodeoxycholic acid 3-sulfate; Ursodeoxycholic acid 3-sulfate; Chenodeoxyglycocholic acid; Glutathione (PMID 11581266); Folic acid (PMID 11585759); 5-Hydroxyomeprazole (PMID 12538803); Cisplatin (PMID 11323161); Vincristine (PMID 11585759); Methotrexate (PMID 11837698, 12388190, 10329726, 10987286, 11585759, 12731885, 12909565, 19334674); Folinic acid (PMID 11585759, 12874005); O-Desmethylverapamil (D-702) (PMID 11585759); Etoposide (PMID 11585759, 19334674, 11581266); Doxorubicin (PMID 11585759); Metyrapone (PMID 14570758); Glyburide (PMID 16460798); Probenecid (PMID 11581266, 11585759, 12538836); Rifampin (PMID 14570758); Nifedipine (PMID 14570758); Sulfinpyrazone (PMID 11581266)

Pathways:
Etoposide Action Pathway (SMP00442); Etoposide Metabolism Pathway (SMP00601); Lamivudine Metabolism Pathway (SMP00649); Vinblastine Action Pathway (SMP00436); Vincristine Action Pathway (SMP00437); Vindesine Action Pathway (SMP00438); Vinorelbine Action Pathway (SMP00439)

Gene Ontology:
Component: membrane part; intrinsic to membrane; integral to membrane; cell part
Function: nucleoside-triphosphatase activity; transmembrane transporter activity; atpase activity, coupled to transmembrane movement of substances; atpase activity; active transmembrane transporter activity; primary active transmembrane transporter activity; p-p-bond-hydrolysis-driven transmembrane transporter activity; binding; atp binding; nucleotide binding; catalytic activity; hydrolase activity; nucleoside binding; purine nucleoside binding; adenyl nucleotide binding; adenyl ribonucleotide binding; transporter activity; pyrophosphatase activity; hydrolase activity, acting on acid anhydrides, in phosphorus-containing anhydrides; hydrolase activity, acting on acid anhydrides
Process: establishment of localization; transport; transmembrane transport

References:
PMID 15489334, PMID 16625196, PMID 14759258, PMID 9813153, PMID 9738950, PMID 9827529, PMID 9889399, PMID 10094960, PMID 9270026